Pathway figure: Wnt signaling: a promising target for osteoarthritis therapy.
Paper: Wnt signaling: a promising target for osteoarthritis therapy. Yudan Wang, et al. Cell Commun Signal. 2019;17:97. PMC6697957, F3
Automatic matches of the figure's words to Homo sapiens gene names (unchecked): ANXA6, BMP2, SMO, SMAD5, SMAD1, CTNNB1, SOX9, HES1, RUNX2, LRP6, LRP5

Caption: Proposed model of the role of canonical and noncanonical wnt signaling pathway mediated network that regulating chondrocyte function, the activiation of Wnt signaling and their interaction between either canonical and noncanonical, or Hedgehog, MAPK, NF/κB, BMP/TGF-β/Smad and Notch signaling pathways, are assiciated with chondrocyte differentiation, hypertrophy, catabolism, anabolism and thereby involed in OA development, and marked with event-specific colored line or arrows
